Curated chemical-gene interactions, Comparative Toxicogenomics Database
Organism: organism not stated

Effects on cell and tissue processes:
- the compound results in increased plasma membrane phospholipid scrambling, in Erythrocytes (PMID 27771709)

Compound: 4-bromo-A-23187 (MeSH C033170)
